Relations of Homo sapiens LIN7A in Comparative Toxicogenomics Database, through Pathway Commons
Pathway Commons computed the links between genes from records about chemicals. Many just mean that two genes share a chemical or a treatment in the cited papers.

LIN7A has its expression controlled by NOG [PMID 27188386].
LIN7A is affected by (-)-demecolcine [PMID 23649840]; 17beta-estradiol [PMID 19619570, 20068009, 21185374]; 2,3,7,8-tetrachlorodibenzodioxine [PMID 19619570, 20106945, 28922406]; FR900359 [PMID 37730182]; N(alpha)-methyl-L-tryptophan [PMID 31054353]; Resveratrol [PMID 19167446]; aflatoxin B1 [PMID 22100608, 27153756]; all-trans-retinoic acid [PMID 33167477]; amiodarone [PMID 19774075]; aristolochic acid A [PMID 33212167]; benzo[a]pyrene [PMID 20064835, 21632981, 22209252, 27901495]; bis(2-ethylhexyl) phthalate [PMID 31163220]; bisphenol A [PMID 28505145, 31601247]; calcitriol [PMID 21592394]; coumestrol [PMID 19167446]; crocidolite asbestos [PMID 29523930]; cyclosporin A [PMID 27989131]; dorsomorphin [PMID 27188386]; doxorubicin [PMID 29803840]; formaldehyde [PMID 23649840]; geldanamycin [PMID 26705709]; leflunomide [PMID 28988120]; methotrexate [PMID 24449571]; methyl methanesulfonate [PMID 23649840]; methylmercury chloride [PMID 28001369, 30890323].
LIN7A is affected by paracetamol [PMID 29067470, 32479839]; phenylmercury acetate [PMID 27188386]; silicon dioxide [PMID 25895662]; sunitinib [PMID 31533062]; testosterone [PMID 21592394]; trichostatin A [PMID 24935251, 26272509]; triclosan [PMID 30510588]; urethane [PMID 28818685]; valproic acid [PMID 17963808, 25979313, 26272509, 28001369]; vorinostat [PMID 26272509].